Gallate Degradation (MetaCyc pathway class)

ModelSEED biochemistry holds 17 reactions in this class.

Broader classes: Aromatic Compound Degradation; Degradation/Utilization/Assimilation

Pathways whose reactions all fall in this class (4):
- acetate and ATP formation from acetyl-CoA I (2 reactions)
- gallate degradation I (4 reactions)
- gallate degradation II (5 reactions)
- gallate degradation III (anaerobic) (11 reactions)